SynGO synapse annotation of Mapk1
GO-CAM causal activity model. Organism: Rattus norvegicus.
Rationale: Authors detect MAPK immunoreactive molecules in PSD fractions prepared from cerebral cortex, hippocampus and cerebellum. Two bands are immunoreactive, which are considered to be ERK1 (43 KDa) and ERK2 (41 KDa). When looking at different subcellular fractions, authors mentioned that ratios of ERK1/ERK2 in the synaptic fractions are different and only ERK2-type MAPK was detected in the PSD fraction. Authors used a purified Xenopus MAPK to search for ERK2 substrates in different subcellular fractions and compared it with a see start MAPK (p44). All fractions contained substrates for both types of MAPK but Xenopus MAPK (ERK2 type) acted more in substrates in the PSD fraction while the ERK1 type acted more in the soluble and P1 fractions, supporting a role of ERK2-type MAPK in the postsynaptic site.. Experimental description: From M&M: "Subcellular fractions from 6-week-old rats were used for analysis unless otherwise mentioned." Authors mention "Antiserum specific for MAPK was raised using synthetic peptides as antigens as reported (Gotoh et al., 1991a)" but the peptide sequences are not available (only for ERK1 i the referenced paper). Authors also used active MAPK purified from Xenopus oocytes as "Xenopus MAPK can be used to search for ERK2 substrates because the enzyme has extremely high homology in amino acid sequence (97%) to rat ERK2 (Boulton et al., 1991; Gotoh et al., 1991a)."

Annotated activities:
1. activity of Mapk1 [cell fractionation, immunodetection assay, qualitative western immunoblotting: PMID 7478291]
   occurs in: postsynaptic density (part of cerebellum) [PMID 7478291]

2. activity of Mapk1 [cell fractionation, immunodetection assay, qualitative western immunoblotting: PMID 7478291]
   occurs in: postsynaptic density (part of hippocampal formation) [PMID 7478291]

3. activity of Mapk1 [cell fractionation, immunodetection assay, qualitative western immunoblotting: PMID 7478291]
   occurs in: postsynaptic density (part of neocortex) [PMID 7478291]

Gene products: Mapk1